GDF3
Organism: Homo sapiens
Identifier: Q9NR23
Protein name: Growth/differentiation factor 3

Regulation collected from pathway and interaction resources:
1. Signalling regulators without a cited paper, each activates GDF3: FST [CellChatDB-cofactors]
2. Signalling regulators without a cited paper, each inhibits GDF3: INHBA, INHBB, INHBC, INHBE, LEFTY1, LEFTY2 [CellChatDB-cofactors]
3. NANOG (Homeobox protein NANOG) induces transcription of GDF3 [ExTRI, NTNU.Curated, TRRUST, DoRothEA confidence D; PMID 22963770]
4. POU5F1+SOX2 complex induces transcription of GDF3 [SIGNOR; PMID 31583686]
5. hsa-miR-483-3p targets the mRNA of GDF3 [miRTarBase; PMID 22223106]

Intercellular roles and location: ecm, extracellular, intracellular, ligand, secreted